EC 4.2.3.2: ethanolamine-phosphate phospho-lyase

Other names: amino alcohol O-phosphate phospholyase; O-phosphoethanolamine-phospholyase; O-phosphorylethanol-amine phospho-lyase
Class: Lyases (EC 4.-.-.-) > Carbon-oxygen lyases (EC 4.2.-.-) > Acting on phosphates (EC 4.2.3.-)
Reaction catalysed:
- phosphoethanolamine + H2O = acetaldehyde + NH4(+) + phosphate
Rhea reactions: phosphoethanolamine + H2O = acetaldehyde + NH4(+) + phosphate (RHEA:17889)
Comments:
- Also acts on D- (or L)-1-aminopropan-2-ol O-phosphate.
- Formerly EC 4.2.99.7.
Cofactors recorded on its proteins: pyridoxal 5'-phosphate (5)

Swiss-Prot proteins (5 in 5 organisms):
- Bos taurus (Bovine): ETNPPL (Q5E9S4)
- Danio rerio (Zebrafish) (Brachydanio rerio): etnppl (Q7SY54)
- Homo sapiens (Human): ETNPPL (Q8TBG4)
- Mus musculus (Mouse): Etnppl (Q8BWU8)
- Xenopus laevis (African clawed frog): etnppl (Q6DEB1)
